3-(4-(4-chlorophenyl-4-hydroxypiperidino)methyl)indole
Rattus norvegicus, Comparative Toxicogenomics Database, MeSH C104750

3-(4-(4-chlorophenyl-4-hydroxypiperidino)methyl)indole results in decreased expression of mRNA:
- Cyp1a1, Cyp1a2 (PMID 26466350)
